A human signalling or metabolic network element (an asterisk marks a variant)

Definition
(preU1snRNA+SNRNP70) == SMN == SmCore -- TOE1 -> preU1snRNP

Steps
(1) (preU1snRNA+SNRNP70) (RNU1-1+SNRNP70) forms a complex with SMN (SMN1+SMN2+GEMIN2+DDX20+GEMIN4+GEMIN5+GEMIN8+GEMIN6+GEMIN7+STRAP).
(2) SMN forms a complex with SmCore (SNRPB+SNRPD3+SNRPD1+SNRPD2+SNRPE+SNRPF+SNRPG).
(3) The complex is converted or moved to preU1snRNP ((RNU1-1+SNRNP70)+(SNRPB+SNRPD3+SNRPD1+SNRPD2+SNRPE+SNRPF+SNRPG)) by TOE1.

Genes
RNU1-1; RNA, U1 small nuclear 1 (GeneID 26871)
SNRNP70; small nuclear ribonucleoprotein U1 subunit 70 (GeneID 6625)
SMN1; survival of motor neuron 1, telomeric (GeneID 6606)
SMN2; survival of motor neuron 2, centromeric (GeneID 6607)
GEMIN2; gem nuclear organelle associated protein 2 (GeneID 8487)
DDX20; DEAD-box helicase 20 (GeneID 11218)
GEMIN4; gem nuclear organelle associated protein 4 (GeneID 50628)
GEMIN5; gem nuclear organelle associated protein 5 (GeneID 25929)
GEMIN8; gem nuclear organelle associated protein 8 (GeneID 54960)
GEMIN6; gem nuclear organelle associated protein 6 (GeneID 79833)
GEMIN7; gem nuclear organelle associated protein 7 (GeneID 79760)
STRAP; serine/threonine kinase receptor associated protein (GeneID 11171)
SNRPB; small nuclear ribonucleoprotein polypeptides B and B1 (GeneID 6628)
SNRPD3; small nuclear ribonucleoprotein D3 polypeptide (GeneID 6634)
SNRPD1; small nuclear ribonucleoprotein D1 polypeptide (GeneID 6632)
SNRPD2; small nuclear ribonucleoprotein D2 polypeptide (GeneID 6633)
SNRPE; small nuclear ribonucleoprotein polypeptide E (GeneID 6635)
SNRPF; small nuclear ribonucleoprotein polypeptide F (GeneID 6636)
SNRPG; small nuclear ribonucleoprotein polypeptide G (GeneID 6637)
TOE1; target of EGR1, exonuclease (GeneID 114034)

The network described above: Sm core assembly and 3 end processing of pre U1 snRNA
KEGG network element N01963, Homo sapiens
Type: Reference

Network maps
Spliceosome (nt06547)

Pathways
Spliceosome (hsa03040)

References
Campagne S. U1 snRNP Biogenesis Defects in Neurodegenerative Diseases. Chembiochem 25:e202300864 (2024) doi:10.1002/cbic.202300864
Ma T et al. The 3' exonuclease TOE1 selectively processes snRNAs through recognition of Sm complex assembly and 5' cap trimethylation. bioRxiv 2023.08.15.553431 (2023) doi:10.1101/2023.08.15.553431
